L-serine hydro-lyase (adding hydrogen sulfide, L-cysteine-forming)
KEGG reaction R00891

Equation
L-Serine + Hydrogen sulfide <=> L-Cysteine + H2O

Compounds
* H2O (C00001, H2O)
* L-Serine (C00065, C3H7NO3)
* L-Cysteine (C00097, C3H7NO2S)
* Hydrogen sulfide (C00283, H2S)

Substrate-product pairs
* L-Serine / L-Cysteine (RC00256)
* L-Cysteine / Hydrogen sulfide (RC02814)

Pathways
* Glycine, serine and threonine metabolism (map00260)
* Metabolic pathways (map01100)
* Biosynthesis of secondary metabolites (map01110)

Enzymes
* cystathionine beta-synthase (EC 4.2.1.22)

Orthologs
* cystathionine beta-synthase (CBS, K01697): human CBS; budding yeast CYS4
* cysteine synthase / O-phosphoserine sulfhydrylase / cystathionine beta-synthase (cysO, K10150)
